Herbicides
Homo sapiens, Comparative Toxicogenomics Database, MeSH D006540

Herbicides results in decreased expression of mRNA:
- MIR3140, MIR4514, MIR548A2, NFE2L3, PGR, RNU4ATAC, RNU6-177P, RNU6-611P, RNU6-893P, RNU6-998P, SNORA54, SNORD58A, SOX1-OT, TICAM2, TMEM123, TNXB, VPS35, ZNF202 (PMID 28711546)
- CYP19A1 (PMID 15929894)

Herbicides results in increased expression of mRNA:
- CRTAP, MAST4-AS1, MIR4256, PAIP2B, RNA5SP498, RNU4-38P, RNU4-40P, RNU6-388P, RNU6-853P, RNU6ATAC18P, SART3, SLC25A30-AS1, SNORA5A, SNORD1A (PMID 28711546)

Herbicides results in increased activity of protein:
- CASP3, CASP7 (PMID 19105591)
- NR1I3 (PMID 20143881)

Herbicides binds to protein:
- CYP19A1 (PMID 15929894)

Herbicides results in decreased activity of protein:
- CYP19A1 (PMID 15929894)

Interactions in context:
- ALOX5AP gene SNP affects the susceptibility to Herbicides (PMID 22919386)
- [Glyphosate co-treated with Herbicides] results in decreased activity of AR protein (PMID 19539684)
- [Herbicides results in increased abundance of mesotrione] which affects the methylation of BCAS4 gene (PMID 34516295)
- [Glyphosate co-treated with Herbicides] results in increased activity of CASP3 protein (PMID 19539684)
- insecticidal crystal protein, Bacillus Thuringiensis inhibits the reaction [Herbicides results in increased activity of CASP3 protein] (PMID 22337346)
- [Glyphosate co-treated with Herbicides] results in increased activity of CASP7 protein (PMID 19539684)
- insecticidal crystal protein, Bacillus Thuringiensis inhibits the reaction [Herbicides results in increased activity of CASP7 protein] (PMID 22337346)
- [Herbicides results in increased abundance of Picloram] which affects the methylation of CUX1 gene (PMID 34516295)
- [Glyphosate co-treated with Herbicides] affects the activity of CYP19A1 protein (PMID 19539684)
- [Glyphosate co-treated with Herbicides] affects the expression of CYP19A1 mRNA (PMID 19539684)
- [CYP1A1 protein co-treated with CYP2B6 protein co-treated with CYP2C19 protein] results in decreased susceptibility to Herbicides (PMID 16608219)
- [Herbicides results in increased abundance of Dicamba] which affects the methylation of EBF2 gene (PMID 34516295)
- [Herbicides results in increased abundance of acetochlor] which affects the methylation of ELMO1-AS1 gene (PMID 34516295)
- [Herbicides results in increased abundance of mesotrione] which affects the methylation of EPIST gene (PMID 34516295)
- [Glyphosate co-treated with Herbicides] results in decreased activity of ESR1 protein (PMID 19539684)
- [Glyphosate co-treated with Herbicides] results in decreased activity of ESR2 protein (PMID 19539684)
- GSTP1 gene polymorphism affects the susceptibility to Herbicides (PMID 17190945)
- GSTP1 protein results in increased susceptibility to Herbicides (PMID 17190945)
- [Herbicides results in increased abundance of metolachlor] which affects the methylation of HNRNPH1 gene (PMID 34516295)
- [Herbicides results in increased abundance of Picloram] which affects the methylation of HTR2A gene (PMID 34516295)
- [Herbicides results in increased abundance of Picloram] which affects the methylation of LINC00354 gene (PMID 34516295)
- [Herbicides results in increased abundance of metolachlor] which affects the methylation of LINC00538 gene (PMID 34516295)
- [Herbicides results in increased abundance of mesotrione] which affects the methylation of LINC01044 gene (PMID 34516295)
- [Herbicides results in increased abundance of Picloram] which affects the methylation of LINC02182 gene (PMID 34516295)
- [Herbicides results in increased abundance of mesotrione] which affects the methylation of LRRC4C gene (PMID 34516295)
- [Herbicides results in increased abundance of Picloram] which affects the methylation of METTL15 gene (PMID 34516295)
- [Herbicides results in increased abundance of mesotrione] which affects the methylation of MS4A4A gene (PMID 34516295)
- [Herbicides results in increased abundance of acetochlor] which affects the methylation of MSL1 gene (PMID 34516295)
- [Herbicides results in increased abundance of Picloram] which affects the methylation of MSRA gene (PMID 34516295)
- [Herbicides results in increased abundance of mesotrione] which affects the methylation of MYO1B gene (PMID 34516295)
- [Herbicides results in increased abundance of mesotrione] which affects the methylation of NRG1-IT1 gene (PMID 34516295)
- [Herbicides results in increased abundance of metolachlor] which affects the methylation of ODF2 gene (PMID 34516295)
- [Herbicides results in increased abundance of Atrazine] which affects the methylation of PAX6 gene (PMID 34516295)
- [Herbicides results in increased abundance of mesotrione] which affects the methylation of PIK3R4 gene (PMID 34516295)
- [Herbicides results in increased abundance of mesotrione] which affects the methylation of PPP1R2 gene (PMID 34516295)
- [Herbicides results in increased abundance of acetochlor] which affects the methylation of QSOX1 gene (PMID 34516295)
- [Herbicides results in increased abundance of acetochlor] which affects the methylation of RNF126 gene (PMID 34516295)
- [Herbicides results in increased abundance of metolachlor] which affects the methylation of RPP21 gene (PMID 34516295)
- [Herbicides results in increased abundance of acetochlor] which affects the methylation of RRP9 gene (PMID 34516295)
- [Herbicides results in increased abundance of Dicamba] which affects the methylation of RUVBL1-AS1 gene (PMID 34516295)
- [Herbicides results in increased abundance of mesotrione] which affects the methylation of SCHIP1 gene (PMID 34516295)
- [Herbicides results in increased abundance of mesotrione] which affects the methylation of SLC60A2 gene (PMID 34516295)
- [Herbicides results in increased abundance of metolachlor] which affects the methylation of SNTG2 gene (PMID 34516295)
- [Herbicides results in increased abundance of Picloram] which affects the methylation of TBC1D32 gene (PMID 34516295)
- [Herbicides results in increased abundance of Dicamba] which affects the methylation of TMEM51-AS1 gene (PMID 34516295)
- [Herbicides results in increased abundance of acetochlor] which affects the methylation of TTC7B gene (PMID 34516295)
- [Herbicides results in increased abundance of mesotrione] which affects the methylation of WDR43 gene (PMID 34516295)

Effects on cell and tissue processes:
- Herbicides results in increased apoptotic chromosome condensation, in Human Umbilical Vein Endothelial Cells, Mitochondria (PMID 19105591)
- Herbicides results in increased apoptotic chromosome condensation, in HEK293 Cells, Mitochondria (PMID 19105591)
- Herbicides results in increased apoptotic chromosome condensation, in Placenta, Cell Line, Mitochondria (PMID 19105591)
- Herbicides affects cytokinetic process, in Mouth, Epithelial Cells (PMID 26500434)
- Herbicides affects DNA methylation on cytosine within a CG sequence, in Blood Cells (PMID 34516295)
- Herbicides results in decreased head development, in Head (PMID 21367690)
- Herbicides affects micronucleus organization, in Mouth, Epithelial Cells (PMID 26500434)
- Herbicides results in increased negative regulation of succinate dehydrogenase activity, in Human Umbilical Vein Endothelial Cells, Mitochondria (PMID 19105591)
- Herbicides results in increased negative regulation of succinate dehydrogenase activity, in HEK293 Cells, Mitochondria (PMID 19105591)
- Herbicides results in increased negative regulation of succinate dehydrogenase activity, in Placenta, Cell Line, Mitochondria (PMID 19105591)
- Herbicides results in increased nuclear fragmentation involved in apoptotic nuclear change, in Mouth, Epithelial Cells (PMID 26500434)
- Herbicides results in increased positive regulation of apoptotic process, in Human Umbilical Vein Endothelial Cells, Mitochondria (PMID 19105591)
- Herbicides results in increased positive regulation of apoptotic process, in HEK293 Cells, Mitochondria (PMID 19105591)
- Herbicides results in increased positive regulation of apoptotic process, in Placenta, Cell Line, Mitochondria (PMID 19105591)
- Herbicides results in increased positive regulation of apoptotic process, in HEK293 Cells (PMID 22337346)
- [Glyphosate co-treated with Herbicides] results in increased positive regulation of cell death, in Hep G2 Cells (PMID 19539684)
- Herbicides results in increased positive regulation of cell death, in Placenta, Cell Line (PMID 15929894)
